Transcription regulation of cwo gene

Organism: Drosophila melanogaster
Source: Reactome R-DME-432408

Part of: Circadian Clock pathway

Spatzle (SPZ) dimer binding leads to Toll (TL) receptor homodimerisation and activation.
Evidence (PubMed): 16139204

Steps in order:

Step 1: CLK:CYC heterodimer binds to cwo gene and activates transcription
The Clock (CLK):Cycle (CYC) heteodimer binds the E-box regulatory elements of the target gene, cwo. Transcription of cwo is now activated.
Equation: CLK:CYC + DNA => DNA:CLK:CYC
Takes place in: nucleoplasm
Where:
  CLK:CYC = complex of CLK, CYC
  DNA:CLK:CYC = complex of CLK:CYC, DNA
Evidence (PubMed): 18375860, 17555964, 17578907, 17578908
Follows, from another pathway: CLK and CYC bind to form a heterodimer (in Transcription activation by CLK:CYC and repression by VRI); PP2A dephosphorylates phosphorylated CLK (in Circadian Clock pathway)
Leads to: step 2

Step 2: CWO binds to cwo gene and represses transcription
Clockwork Orange (CWO) binds to the E-box of its own gene, cwo, and represses it's own transcription in a negative feedback loop.
Equation: CWO + DNA => DNA:CWO
Takes place in: nucleoplasm
Where:
  DNA:CWO = complex of CWO, DNA
Evidence (PubMed): 18375860, 17555964, 17578907, 17578908

Genes (3): Clk, cwo, cyc